O-1,4-alpha-L-Dihydrostreptosyl-streptidine 6-phosphate (cpd02899) in ModelSEED biochemistry

formula C14H29N6O11P, charge 0, mass 489.0; SMILES C[C@@H]1O[C@@H](O[C@H]2[C@H](O)[C@@H](OP(=O)([O-])[O-])[C@H]([NH+]=C(N)N)[C@@H](O)[C@@H]2[NH+]=C(N)N)[C@H](O)[C@@]1(O)CO; InChIKey RUBKAAVMXLSLAZ-UVTYLADFSA-N

Synonyms: (1S,2R,3S,4S,5R,6S)-2,4-bis{[amino(iminio)methyl]amino}-5-{[5-deoxy-3-C-(hydroxymethyl)-alpha-L-lyxofuranosyl]oxy}-3,6-dihydroxycyclohexyl phosphate; O-(1->4)-alpha-L-Dihydrostreptosyl-streptidine 6-phosphate; O-(1->4)-alpha-L-dihydrostreptosyl-streptidine 6-phosphate; [amino-[5-(amino-ammoniumylidene-methyl)amino-2-[3,4-dihydroxy- 3-(hydroxymethyl)-2-methyl-tetrahydrofuran-5-yl]oxy-3,6- dihydroxy-4-phosphonooxy-cyclohexyl]amino-methylene]ammonium; [amino-[5-(amino-ammoniumylidene-methyl)amino-2-[3,4-dihydroxy- 3-(hydroxymethyl)-2-methyl-tetrahydrofuran-5-yl]oxy-3,6- dihydroxy-4-phosphooxy-cyclohexyl]amino-methylene]ammonium; alpha-L-Dihydrostreptosyl-(1->4)-streptidine 6-phosphate

KEGG C04767; MetaCyc O-14-ALPHA-L-DIHYDROSTREPTOSYL-STREPTID; ChEBI 58082

Formed in:
- Streptidine 6-phosphate + dTDP-L-dihydrostreptose <=> H+ + dTDP + O-1,4-alpha-L-Dihydrostreptosyl-streptidine 6-phosphate (rxn02947, EC 2.4.2.27)
- Streptidine 6-phosphate + dTDP-L-dihydrostreptose <=> H+ + dTDP + O-1,4-alpha-L-Dihydrostreptosyl-streptidine 6-phosphate (rxn49621)
Consumed in:
- O-1,4-alpha-L-Dihydrostreptosyl-streptidine 6-phosphate + NDP-N-methyl-L-glucosamine <=> NDP + Dihydrostreptomycin 6-phosphate (rxn04233)
- O-1,4-alpha-L-Dihydrostreptosyl-streptidine 6-phosphate + CDP-N-methyl-L-glucosamine <=> H+ + CDP + Dihydrostreptomycin 6-phosphate (rxn25594)